# ABC-type antigen peptide transporter
EC 7.4.2.14
Class: Translocases > Catalysing the translocation of amino acids and peptides > Linked to the hydrolysis of a nucleoside triphosphate
Systematic name: ATP phosphohydrolase (ABC-type, antigen peptide-exporting)
Also called: TAP1 (gene name); TAP2 (gene name)

## Reaction
  ATP + H2O + antigen peptide[side 1] = ADP + phosphate + antigen peptide[side 2]

## Substrates
  ATP; H2O; antigen peptide[side 1]

## Products
  ADP; phosphate; antigen peptide[side 2]

## Comment
  An ATP-binding cassette (ABC) type transporter, characterized by the presence of two similar ATP-binding domains/proteins and two integral membrane domains/proteins. Does not undergo phosphorylation during the transport process. This entry describes vertebrate transporters involved in the transport of antigens from the cytoplasm to the endoplasmic reticulum for association with major histocompatibility complex (MHC) class I molecules. The substrates are generated mainly from degradation of cytosolic proteins by the proteasome.

## Orthologs
  ATP-binding cassette, subfamily B (MDR/TAP), member 3 (ABCB3, TAP2, K05654): human TAP2
  ATP-binding cassette, subfamily B (MDR/TAP), member 2 (ABCB2, TAP1, K05653): human TAP1

## History
  EC 7.4.2.14 created 2021

## References
  Bahram S et al. Two putative subunits of a peptide pump encoded in the human major histocompatibility complex class II region. Proc Natl Acad Sci U S A 88:10094-8 (1991) PMID:1946428
  Momburg F et al. Selectivity of MHC-encoded peptide transporters from human, mouse and rat. Nature 367:648-51 (1994) PMID:8107849
  Nijenhuis M and Hammerling GJ. Multiple regions of the transporter associated with antigen processing (TAP) contribute to its peptide binding site. J Immunol 157:5467-77 (1996) PMID:8955196
